Text mining of the figure suggests these Homo sapiens genes: TRIM33, FABP5, VCP, FRK, NLRP3, AIM2, STAT3, DUSP1, AHR, SIRT1, HMGB1

Caption: Putative molecular targets and their associated signaling pathways for psoriasis in keratinocytes. TNF-α activates Trim33, which induces K63 ubiquitination of annexin A2. Subsequently, K63 ubiquitination of annexin A2 activates the NF-κB signaling pathway. TNF-α also activates the FABP5-VCP complex, which in turn activates NF-κB. SIRT1 inhibits NF-κB signaling, while HMGB1 activates it. IL-17A or TNF-α activates p38, promoting psoriasis development. AhR increases IL-37 expression, and increased IL-37 inhibits p38 activity. TNF-α or IL-17A activates ERK, while DUSP1 inhibits the ERK pathway. IL-17A or IFN-γ activates the NLRP3 inflammasome, which converts pro-IL-1β to IL-1β. Activated IL-1β is involved in psoriasis pathogenesis. IFN-γ activates AIM-2, which also converts pro-IL-1β to IL-1β. IL-22 activates STAT3, and SIRT1 inhibits STAT3 activity. Sharp arrows (→) indicate activation, and blunt arrows (⊣) indicate inhibition. Yellow circles represent K63 ubiquitination of annexin A2
Paper: Natural Product-Derived Compounds Targeting Keratinocytes and Molecular Pathways in Psoriasis Therapeutics. Yu Geon Lee, et al. Int J Mol Sci. 2024 Jun;25(11). PMC11172960, F2
Pathway figure: Putative molecular targets and their associated signaling pathways for psoriasis in keratinocytes
